Organism: Drosophila melanogaster

Components:
- Mitofilin (MICOS complex subunit Mic60, UniProt P91928)
- Chchd3 (UniProt Q9VA18)
- Mic26-27 (UniProt Q9VEY5)
- QIL1 (MICOS complex subunit MIC13 homolog QIL1, UniProt Q9VVH3)
- CG12479 (UniProt Q9VY65)

Evidence: biological system reconstruction evidence based on inference from background scientific knowledge used in manual assertion (ECO:0005547)
References: PMID 32439808, PMID 26477565, PMID 38253420

Complex: MICOS mitochondrial contact site and cristae organizing system complex, MIC10A variant
Complex Portal accession: CPX-25732
Also called: MICOS complex, MIC10A testis-specific variant

Required to maintain the folding of the mitochondrial inner membrane into cristae, crista junctions, inner membrane architecture, and the formation of contact sites to the outer mitochondrial membrane.

Gene Ontology: MICOS complex (GO:0061617); mitochondrial crista junction (GO:0044284); cristae formation (GO:0042407); mitochondrial inner membrane (GO:0005743)